Complex: NSL histone acetyltransferase complex
Organism: Mus musculus
Complex Portal accession: CPX-875
Also called: Hcfc1:Kansl1:Kansl2:Nsl3:Kat8:Mcrs1:Ogt:Phf20:Wdr5 complex; Hcfc1:Kansl1:Kansl2:Kansl3:Mof:Mcrs1:Ogt:Phf20:Wdr5 complex; Hcfc1:Kansl1:Kansl2:Kansl3: Myst1:Mcrs1:Ogt:Phf20:Wdr5 complex; Hcfc1:Kansl1:Kansl2:Kansl3:Kat8:Msp58:Ogt:Phf20:Wdr5 complex; Hcfc1:Kansl1:Kansl2:Kansl3:Kat8:Ino80q:Ogt:Phf20:Wdr5 complex; Hcfc1:Kansl1:Kansl2:Kansl3:Kat8:Mcrs1:Ogt:Tzp:Wdr5 complex; Hcfc1:Kansl1:Kansl2:Kansl3:Kat8:Mcrs1:Ogt:Nzf:Wdr5 complex; Hcfc1:Kansl1:Kansl2:Kansl3:Kat8:Mcrs1:Ogt:Phf20:Wdr5 complex; Nonspecific lethal complex; Hcfc1:Nsl1:Kansl2:Kansl3:Kat8:Mcrs1:Ogt:Phf20:Wdr5 complex; Hcfc1:Msl1v1:Kansl2:Kansl3:Kat8:Mcrs1:Ogt:Phf20:Wdr5 complex; Hcfc1:Kiaa1267:Kansl2:Kansl3:Kat8:Mcrs1:Ogt:Phf20:Wdr5 complex; Hcfc1:Cenp36:Kansl2:Kansl3:Kat8:Mcrs1:Ogt:Phf20:Wdr5 complex; Hcfc1:Kansl1:Nsl2:Kansl3:Kat8:Mcrs1:Ogt:Phf20:Wdr5 complex; Hcfc1:Kansl1:Kansl2:Kiaa1310:Kat8:Mcrs1:Ogt:Phf20:Wdr5 complex; Hcfc1:Kansl1:Kansl2:Kansl3:Kat8:Mcrs1:Ogt:Glea2:Wdr5 complex; Hcfc1:Kansl1:Kansl2:Kansl:3Kat8:Mcrs1:Ogt:Phf20:Big3 complex; Hcfc1:Kansl1:Kansl2:Kansl3:Kat8:Mcrs1:Ogt:Hca58:Wdr5 complex

A histone acetyltransferase complex that catalyzes the acetylation of histone H4 on lysines 5, 8, and 16 but not on lysine 12. The complex is recruited by phosphorylated c-Jun to the promoter of its target genes where it then catalyzes H4K16 acetylation to promote gene transcription and causes the release of the repressive NuRD complex from c-Jun target genes. Coordination between the NSL complex and MLL/SET complexes promotes histone H3K4 dimethylation via an acetylation-dependent mechanism, further contributing to gene regulation. The NSL complex also plays an important role in the maintenance of pluripotency factors which indirectly ensure the proper expression of the X chromosome in embryonic stem cells.

Properties: Free Kat8 has little or no histone acetyltransferase activity.

Gene Ontology: positive regulation of transcription, DNA-templated (GO:0045893); core promoter sequence-specific DNA binding (GO:0001046); NSL complex (GO:0044545); histone H3K4 methyltransferase activity (GO:0042800); histone acetyltransferase activity (H4-K8 specific) (GO:0043996); histone acetyltransferase activity (H4-K16 specific) (GO:0046972); histone H4K5 acetyltransferase activity (GO:0043995)

Components:
Kansl3 (KAT8 regulatory NSL complex subunit 3, UniProt A2RSY1)
Wdr5 (WD repeat-containing protein 5, UniProt P61965)
Hcfc1 (Host cell factor 1, UniProt Q61191)
Kansl1 (KAT8 regulatory NSL complex subunit 1, UniProt Q80TG1)
Phf20 (PHD finger protein 20, UniProt Q8BLG0)
Kansl2 (KAT8 regulatory NSL complex subunit 2, UniProt Q8BQR4)
Ogt (UDP-N-acetylglucosamine--peptide N-acetylglucosaminyltransferase 110 kDa subunit, UniProt Q8CGY8)
Mcrs1 (Microspherule protein 1, UniProt Q99L90)
Kat8 (Histone acetyltransferase KAT8, UniProt Q9D1P2)

EC: 2.3.1.48
Rhea reactions: RHEA:45948
Evidence: biological system reconstruction evidence based on inference from background scientific knowledge used in manual assertion (ECO:0005547)
References: PMID 24788516, PMID 25971333, PMID 24244196, PMID 20018852